# POMC
Type: protein
Organism: Homo sapiens
Identifier: P01189
Protein name: Pro-opiomelanocortin

Curated causal relations that act on it:
- LEPR (Leptin receptor) up-regulates the quantity of POMC (indirect).
  Evidence (PMID 27154742): Leptin binding inhibits the neuropeptide Y/agouti-related protein (NPY/AgRP) production and stimulates pro-opiomelanocortin (POMC) production
- CREB1 (Cyclic AMP-responsive element-binding protein 1) increases the expression of POMC by transcriptional regulation.
  Evidence (PMID 11081181; Homo sapiens, hypophysis): Transcriptional activation of the proopiomelanocortin gene by cyclic AMP-responsive element binding protein Further, expression of a dominant inhibitory mutant of CREB reduced cAMP stimulated transcription of the full length POMC promoter and the PTRE.
- CRHR1 (Corticotropin-releasing hormone receptor 1) increases the expression of POMC by transcriptional regulation (indirect).
  Evidence (PMID 23504413; Homo sapiens, hypophysis): CRH, as a principal mediator of endocrine stress response, activates the HPA axis (Hypothalamic–pituitary–adrenal axis) by binding to the CRHR1 in the anterior pituitary. This, through a cascade of reactions, increases the expression of proopiomelanocortin (POMC) gene and the subsequent release of POMC-derived peptides, adrenocorticotropic hormone (ACTH) and β-endorphin. ACTH, in turn, stimulates the secretion of glucocorticoids from adrenal cortex (Vale et al. 1981).
- STAT3 (Signal transducer and activator of transcription 3) increases the expression of POMC by transcriptional regulation.
  Evidence (PMID 19049975; Homo sapiens, HEK-293 cell): We show that phospho-STAT3 activates POMC promoter in response to leptin signaling through a mechanism that requires an SP1-binding site in the POMC promoter.
- USF1 (Upstream stimulatory factor 1) increases the expression of POMC by transcriptional regulation (indirect).
  Evidence (PMID 19389701; Homo sapiens): Following uv irradiation, usf-1 is phosphorylated by the p38 stress-activated kinase on threonine 153 and directly up-regulates expression of the pomc, mc1r, tyr, tyrp-1 and dct genes
- PRCP (Lysosomal Pro-X carboxypeptidase) down-regulates the activity of POMC (indirect).
  Evidence (PMID 20694162; Mus musculus): Prolylcarboxypeptidase (PRCP) was found to be responsible for the control of food intake and energy expenditure at a central level. The molecular mechanisms underlying the suppression of food intake in PRCP-deficient mice or by the inhibitor of PRCP clearly provide physiological evidence that PRCP is an inactivator of α-MSH
- FOXO1 (Forkhead box protein O1) represses the expression of POMC by transcriptional regulation (indirect).
  Evidence (PMID 28270795; Homo sapiens, hypothalamus): Foxo1 (when activated) stimulates the transcription of AgRP and NPY, but suppresses the transcription of POMC; thereby antagonizing the transcriptional action of STAT3 in these hypothalamic subpopulations.